Sto2 (MGI:MGI:98436)
GO-CAM causal activity model. Organism: Mus musculus.

Annotated activities:
- Sto2 has steroid hydroxylase activity [direct assay: PMID 6236971]